# ITGA10
Type: protein
Organism: Homo sapiens
Identifier: O75578
Protein name: Integrin alpha-10

Curated causal relations that act on it:
RB1 (Retinoblastoma-associated protein) increases the expression of ITGA10 by transcriptional regulation (indirect).
  Evidence (PMID 24287699; Mus musculus): Integrin α10 expression is pRb-dependent in mouse osteoblasts pRb-activated expression of integrin α10 mRNA is effectively translated into higher levels of integrin α10 protein as visualized by immunofluorescence